Relations of Homo sapiens CDK13 in HumanCyc, through Pathway Commons
Pathway Commons derived these pairs by rule from the database's reactions. Any PMIDs belong to those reactions, and may not test the pair.

CDK13 catalyses a step that follows the step catalysed by OGA [PMID 11788610].